polysaccharide biosynthesis protein PelE
KEGG ortholog K21010
Symbol: pelE

Pathways:
- Biofilm formation - Pseudomonas aeruginosa (map02025)

Genes in model organisms:
- Pseudomonas aeruginosa PAO1: pelE

References:
- Friedman L and Kolter R. Genes involved in matrix formation in Pseudomonas aeruginosa PA14 biofilms. Mol Microbiol 51:675-90 (2004) doi:10.1046/j.1365-2958.2003.03877.x
